Pathway figure: HBME inhibit LPS activated canonical NF-kB pathway in microglia and its effectors
Paper: Human breast milk-derived exosomes attenuate lipopolysaccharide-induced activation in microglia. Oluwatomi Akinduro, et al. J Neuroinflammation. 2025;22(NA). PMC11830176, F1
Possible Homo sapiens genes, matched automatically to the figure's text: TLR4, MYD88, IRAK1, IRAK4, TRAF6, NLRP3

Caption: HBME inhibit LPS activated canonical NF-kB pathway in microglia and its effectors. HBME seems to enact inhibitory effect either upstream of the TLR4 signaling pathway or directly on different molecules within the cascade. LPS activates the TLR4 receptor causing the activation of two proinflammatory transcription factors, p38 MAPK and the NF-kB p50/p65 heterodimer, ultimately leading to the increased production of key promotors of the microglial immune response. TLR4 relies on the subsequent activation of its adapter protein, MyD88 to potentiate downstream protein activation. The phosphorylated p38 MAPK translocates directly to the nucleus to produce the proinflammatory mediators IL-1b and NO, and the anti-inflammatory cytokine IL-10 through downstream mechanisms. Separately, p38 MAPK further potentiates the activation of NF-kB. The literature suggests that p38 phosphorylates IkBa just as the IKK trimer complex does, thus freeing NF-kB to phosphorylate and translocate to the nucleus where it produces key proinflammatory mediators. CD40 will be incorporated into the plasma membrane to recognize its ligand and further activate microglia. Pro-IL-1b must be cleaved into its active form via the caspase-1 protease found within the NLPR3 inflammasome’s multi-protein structure. For NLRP3 to become active and integrated into its inflammasome, a secondary PAMP or DAMP such as the HMGB1 protein must activate it. IL-1b and NO, along with several other proinflammatory cytokines and chemokines, are released from microglia propagating a neuroinflammatory response. Due to these mounting effects, microglial activation can lead to an exaggerated inflammatory response and subsequent CNS toxicity. HBME: Human breast milk derived exosomes; LPS: Lipopolysaccharide; TLR4: Toll-Like Receptor 4; MAPK: Mitogen-activated protein kinases; NF-kB: Nuclear factor kappa B; MyD88: Myeloid differentiation primary response 88; IL-1b: interleukin one beta; NO: nitric oxide; IL-10: interleukin 10; IkBa: Nuclear factor of kappa light polypeptide gene enhancer in B-cells inhibitor alpha; IKK: Inhibitor of nuclear factor-κB kinase; CD40: Cluster of differentiation 40; NLRP3: nucleotide-binding oligomerization domain-like receptor protein 3; PAMP: Pathogen-associated molecular patterns; DAMP: Damage-associated molecular patterns; HMGB1: High mobility group box1
